Tmsb10 (MGI:MGI:109146)
GO-CAM causal activity model. Organism: Mus musculus.

Annotated activities:
- Tmsb10 has actin monomer binding [author statement supported by traceable reference: PMID 8925915]
- Tmsb10 acts causally upstream of or within actin cytoskeleton organization [author statement supported by traceable reference: PMID 8925915]
Other statements:
- Tmsb10 (located in cytoplasm) [curator inference: PMID 8925915]